RHEA:72423: (E)-4-coumaroyl-AMP + CoA = (E)-4-coumaroyl-CoA + AMP + H(+)

Left side:
- (E)-4-coumaroyl-AMP [trans-4-coumaroyl-AMP(1−)]: CHEBI:192348; formula C19H19N5O9P, charge -1; SMILES Nc1ncnc2c1ncn2[C@@H]1O[C@H](COP(=O)([O-])OC(=O)/C=C/c2ccc(O)cc2)[C@@H](O)[C@H]1O
- CoA [coenzyme A(4−)]: CHEBI:57287; formula C21H32N7O16P3S, charge -4; SMILES CC(C)(COP(=O)([O-])OP(=O)([O-])OC[C@H]1O[C@@H](n2cnc3c(N)ncnc32)[C@H](O)[C@@H]1OP(=O)([O-])[O-])[C@@H](O)C(=O)NCCC(=O)NCCS
Right side:
- (E)-4-coumaroyl-CoA [trans-4-coumaroyl-CoA(4−)]: CHEBI:85008; formula C30H38N7O18P3S, charge -4; SMILES CC(C)(COP(=O)([O-])OP(=O)([O-])OC[C@H]1O[C@@H](n2cnc3c(N)ncnc32)[C@H](O)[C@@H]1OP(=O)([O-])[O-])[C@@H](O)C(=O)NCCC(=O)NCCSC(=O)/C=C/c1ccc(O)cc1
- AMP [adenosine 5'-monophosphate(2−)]: CHEBI:456215; formula C10H12N5O7P, charge -2; SMILES Nc1ncnc2c1ncn2[C@@H]1O[C@H](COP(=O)([O-])[O-])[C@@H](O)[C@H]1O
- H(+) [hydron]: CHEBI:15378; formula H, charge 1; SMILES [H+]
Reaction SMILES (left to right): NC1=NC=NC2=C1N=CN2[C@@H]1O[C@H](COP(=O)([O-])OC(=O)/C=C/C2=CC=C(O)C=C2)[C@@H](O)[C@H]1O.CC(C)(COP(=O)([O-])OP(=O)([O-])OC[C@H]1O[C@@H](N2C=NC3=C2N=CN=C3N)[C@H](O)[C@@H]1OP(=O)([O-])[O-])[C@@H](O)C(=O)NCCC(=O)NCCS>>CC(C)(COP(=O)([O-])OP(=O)([O-])OC[C@H]1O[C@@H](N2C=NC3=C2N=CN=C3N)[C@H](O)[C@@H]1OP(=O)([O-])[O-])[C@@H](O)C(=O)NCCC(=O)NCCSC(=O)/C=C/C1=CC=C(O)C=C1.NC1=NC=NC2=C1N=CN2[C@@H]1O[C@H](COP(=O)([O-])[O-])[C@@H](O)[C@H]1O.[H+]
Status: approved, chemically balanced.
Comment: RHEA:72423 part of RHEA:19641
Specific form of: an acyl-AMP + CoA = an acyl-CoA + AMP + H(+) (RHEA:56904)

Enzymes curated in Swiss-Prot (36 proteins, 9 organisms):
- Nicotiana tabacum (Common tobacco): 4CL1, 4-coumarate--CoA ligase 1 (O24145; physiological direction left-to-right; by similarity); 4CL2, 4-coumarate--CoA ligase 2 (O24146; physiological direction left-to-right; experimental; PMID:26412334)
- Arabidopsis thaliana (Mouse-ear cress): 4CLL3, 4-coumarate--CoA ligase-like 3 (Q3E6Y4; physiological direction left-to-right; by similarity); 4CL1, 4-coumarate--CoA ligase 1 (Q42524; physiological direction left-to-right; curator inference; PMID:10417722); 4CLL6, 4-coumarate--CoA ligase-like 6 (Q84P24; physiological direction left-to-right; curator inference; PMID:24838974); 4CLL2, 4-coumarate--CoA ligase-like 2 (Q84P25; physiological direction left-to-right; by similarity); 4CLL8, 4-coumarate--CoA ligase-like 8 (Q84P26; physiological direction left-to-right; by similarity); 4CLL1, 4-coumarate--CoA ligase-like 1 (Q9LQ12; physiological direction left-to-right; by similarity); 4CL4, 4-coumarate--CoA ligase 4 (Q9LU36; physiological direction left-to-right; curator inference; PMID:14769935); 4CL2, 4-coumarate--CoA ligase 2 (Q9S725; physiological direction left-to-right; curator inference; PMID:10417722); 4CL3, 4-coumarate--CoA ligase 3 (Q9S777; physiological direction left-to-right; curator inference; PMID:10417722)
- Dictyostelium discoideum (Social amoeba): 4cl1, Probable 4-coumarate--CoA ligase 1 (Q54P77; physiological direction left-to-right; by similarity); 4cl2, Probable 4-coumarate--CoA ligase 2 (Q54P78; physiological direction left-to-right; by similarity); 4cl3, Probable 4-coumarate--CoA ligase 3 (Q54P79; physiological direction left-to-right; by similarity)
- Glycine max (Soybean) (Glycine hispida): 4-coumarate--CoA ligase 1 (P31686; physiological direction left-to-right; by similarity); 4-coumarate--CoA ligase 2 (P31687; physiological direction left-to-right; by similarity)
- Oryza sativa subsp. japonica (Rice): 4CL1, 4-coumarate--CoA ligase 1 (P17814; physiological direction left-to-right; curator inference; PMID:21807887, PMID:23246835); 4CLL1, 4-coumarate--CoA ligase-like 1 (Q0DV32; physiological direction left-to-right; by similarity); 4CLL4, 4-coumarate--CoA ligase-like 4 (Q10S72; physiological direction left-to-right; by similarity); 4CLL2, 4-coumarate--CoA ligase-like 2 (Q336M7; physiological direction left-to-right; by similarity); 4CL2, 4-coumarate--CoA ligase 2 (Q42982; physiological direction left-to-right; curator inference; PMID:21807887, PMID:23246835); 4CL4, 4-coumarate--CoA ligase 4 (Q67W82; physiological direction left-to-right; curator inference; PMID:21807887, PMID:23246835); 4CLL7, 4-coumarate--CoA ligase-like 7 (Q69RG7; physiological direction left-to-right; by similarity); 4CL3, 4-coumarate--CoA ligase 3 (Q6ETN3; physiological direction left-to-right; curator inference; PMID:21807887, PMID:23246835); 4CLL3, 4-coumarate--CoA ligase-like 3 (Q6YYZ2; physiological direction left-to-right; by similarity); 4CL5, 4-coumarate--CoA ligase 5 (Q6ZAC1; physiological direction left-to-right; curator inference; PMID:21807887, PMID:23246835); 4CLL5, 4-coumarate--CoA ligase-like 5 (Q7F1X5; physiological direction left-to-right; by similarity); 4CLL9, 4-coumarate--CoA ligase-like 9 (Q7XXL2; physiological direction left-to-right; by similarity); 4CLL8, Putative 4-coumarate--CoA ligase-like 8 (Q8GVF9; physiological direction left-to-right; by similarity); 4CLL6, 4-coumarate--CoA ligase-like 6 (Q8RU95; physiological direction left-to-right; by similarity)
- Petroselinum crispum (Parsley) (Petroselinum hortense): 4CL1, 4-coumarate--CoA ligase 1 (P14912; physiological direction left-to-right; by similarity); 4CL2, 4-coumarate--CoA ligase 2 (P14913; physiological direction left-to-right; by similarity)
- Pinus taeda (Loblolly pine): 4CL, 4-coumarate--CoA ligase (P41636; physiological direction left-to-right; by similarity)
- Solanum tuberosum (Potato): 4CL1, 4-coumarate--CoA ligase 1 (P31684; physiological direction left-to-right; by similarity); 4CL2, 4-coumarate--CoA ligase 2 (P31685; physiological direction left-to-right; by similarity)
- Vanilla planifolia (Vanilla): 4CL, 4-coumarate--CoA ligase (O24540; physiological direction left-to-right; by similarity)

Literature: PMID:26412334
